Reaction: H2O + 9(10)-EpOME <-> 9,10-DHOME (SABIO-RK)

Caenorhabditis elegans: soluble epoxide hydrolase (EC 3.3.2.10), ceeh-1 (G5EBI4). Source: Identification of two epoxide hydrolases in Caenorhabditis elegans that metabolize mammalian lipid signaling molecules (PMID 18267101).
  9(10)-EpOME + H2O => 9,10-DHOME; rate law Michaelis-Menten; recombinant; pH 7.4, 30 °C; Km(9(10)-EpOME) 7.5e-06 ± 3.9e-06 M, kcat/Km(9(10)-EpOME) 2.9e+04 M^-1 s^-1, kcat 0.22 ± 0.035 s^-1
Caenorhabditis elegans: soluble epoxide hydrolase (EC 3.3.2.10), ceeh-2 (G5EDL5). Source: Identification of two epoxide hydrolases in Caenorhabditis elegans that metabolize mammalian lipid signaling molecules (PMID 18267101).
  H2O + 9(10)-EpOME => 9,10-DHOME; rate law Michaelis-Menten; recombinant; pH 7.4, 30 °C; kcat/Km(9(10)-EpOME) 1200 M^-1 s^-1, Km(9(10)-EpOME) 8.4e-06 ± 3.6e-06 M, kcat 0.01 ± 0.004 s^-1
Homo sapiens: soluble epoxide hydrolase (EC 3.3.2.10), EPHX1 (P07099). Source: EH3 (ABHD9): the first member of a new epoxide hydrolase family with high activity for fatty acid epoxides (PMID 22798687).
  H2O + 9(10)-EpOME => 9,10-DHOME; rate law Michaelis-Menten; recombinant; pH 8, 37 °C; kcat/Km(9(10)-EpOME) 1000 M^-1 s^-1, concentration(9(10)-EpOME) 0 to 4e-05 M, Vmax 1.333e-07 ± 3.333e-09 mol s^-1 g^-1, Km(9(10)-EpOME) 5.8e-06 ± 2e-07 M
Homo sapiens: soluble epoxide hydrolase (EC 3.3.2.10), EPHX2 (P34913). Source: EH3 (ABHD9): the first member of a new epoxide hydrolase family with high activity for fatty acid epoxides (PMID 22798687).
  9(10)-EpOME + H2O => 9,10-DHOME; rate law Michaelis-Menten; recombinant; pH 8, 37 °C; Vmax 9.167e-06 ± 2e-06 mol s^-1 g^-1, kcat/Km(9(10)-EpOME) 4e+05 M^-1 s^-1, Km(9(10)-EpOME) 1.5e-06 ± 5e-07 M, concentration(9(10)-EpOME) 0 to 4e-05 M
Homo sapiens: soluble epoxide hydrolase (EC 3.3.2.10), EPHX3 (Q9H6B9). Source: EH3 (ABHD9): the first member of a new epoxide hydrolase family with high activity for fatty acid epoxides (PMID 22798687).
  9(10)-EpOME + H2O => 9,10-DHOME; rate law Michaelis-Menten; recombinant; pH 8, 37 °C; concentration(9(10)-EpOME) 0 to 4e-05 M, Km(9(10)-EpOME) 2.5e-05 ± 6e-07 M, kcat/Km(9(10)-EpOME) 6e+05 M^-1 s^-1, Vmax 0.0003667 ± 8.333e-06 mol s^-1 g^-1